NACHT, LRR and PYD domains-containing protein 9
KEGG ortholog K22663
Symbol: NLRP9, NALP9

[Functional classification]
KEGG Orthology (KO) > Brite Hierarchies > Protein families: signaling and cellular processes > Pattern recognition receptors
Pattern recognition receptors > Cytoplasmic pattern recognition receptors > NOD-like receptors

[Genes in model organisms]
Homo sapiens (human): NLRP9
Mus musculus (house mouse): Nlrp9a, Nlrp9b, Nlrp9c
Rattus norvegicus (rat): Nlrp9

[References]
Ponsuksili S et al. Bovine NALP5, NALP8, and NALP9 genes: assignment to a QTL region and the expression in adult tissues, oocytes, and preimplantation embryos. Biol Reprod 74:577-84 (2006) doi:10.1095/biolreprod.105.045096
